Possible Homo sapiens genes, matched automatically to the figure's text: IGF1, IGF1R, IRS1, MTOR
Possible Mus musculus genes, matched automatically to the figure's text: Irs1, ras, Mtor

Caption: Schematic representation of the crosstalk between the IGF-1 system and estrogens in breast cancer. Binding of IGF-1 to IGF-1R triggers both PI3K/AKT/mTOR and MAPK/ERK signaling pathways, leading to enhanced breast cancer growth and proliferation. S6K1, a downstream molecule of the AKT/mTOR pathway induces phosphorylation of ERα. Activated ERα acts as transcription factor, through direct binding to promoter of target genes, consequently upregulating IGF-1, IGF-1R and other ERα-induced genes which also stimulate breast cancer progression. Prostaglandin E2 (PGE2) along with HER2 and both phosphorylated AKT and MAPK enhance aromatase activity through post-transcriptional mechanisms leading to elevated estrogen levels. Estrogens further contribute to transcriptional regulation of both IGF-1 and IGF-1R, consequently recycling the system’s signaling, enhancing growth and proliferation of breast tumors. S6K1: Ribosomal protein S6 kinase 1 protein; mTOR: mammalian target of rapamycin; HER2: human epidermal growth factor receptor 2 protein.
Paper: The role of the insulin-like growth factor-1 system in breast cancer. Panagiotis F Christopoulos, et al. Mol Cancer. 2015;14:43. PMC4335664, F3
Pathway figure: The crosstalk between the IGF-1 system and estrogens in breast cancer
